Plekha6, pleckstrin homology domain containing, family A member 6 (Mus musculus)
============================================================

Lipid-related gene in the LIPID MAPS Proteome Database (LMP003067). Gene ID 240753. UniProt Q7TQG1, Q69ZU4.

Synonyms: 9530028L01Rik; AU042621; Pepp3
Map Location: 1 E4 1
Similarity: Contains 1 PH domain.
Similarity: Contains 1 PH domain. {ECO:0000255 PROSITE- ProRule:PRU00145}.
Domains: Pleckstrin homology domain; Pleckstrin homology-like domain